Organism: Homo sapiens
Source: miRTarBase
Content: experimentally tested microRNA to target interactions; genes are those of the organism named

Weak evidence from HITS-CLIP, PMID 19536157 (4):
MARVELD1, SECTM1, TFAP2B, VPREB1

Weak evidence from HITS-CLIP, PMID 23313552 (3):
- GOLGA3 (golgin A3)
- RBMS2 (RNA binding motif single stranded interacting protein 2)
- RPL24 (ribosomal protein L24)

Weak evidence from HITS-CLIP, PMID 23824327 (40):
- AKIP1 (A-kinase interacting protein 1)
- BAZ2B (bromodomain adjacent to zinc finger domain 2B)
- CCDC122 (coiled-coil domain containing 122)
- CDH7 (cadherin 7)
- CDKAL1 (CDKAL1 threonylcarbamoyladenosine tRNA methylthiotransferase)
- CRX (cone-rod homeobox)
- DENND6B (DENN domain containing 6B)
- DNA2 (DNA replication helicase/nuclease 2)
- KIF18B (kinesin family member 18B)
- MALL (mal, T cell differentiation protein like)
- MBOAT1 (membrane bound glycerophospholipid O-acyltransferase 1)
- MCM9 (minichromosome maintenance 9 homologous recombination repair factor)
- MDM4 (MDM4 regulator of p53)
- MGAM (maltase-glucoamylase)
- MPIG6B (megakaryocyte and platelet inhibitory receptor G6b)
- NECAB3 (N-terminal EF-hand calcium binding protein 3)
- NICN1 (nicolin 1, tubulin polyglutamylase complex subunit)
- NOL9 (nucleolar protein 9)
- PEAK3 (PEAK family member 3)
- POLR2J3 (RNA polymerase II subunit J3)
- POPDC1 (popeye domain cAMP effector 1)
- PTCHD1 (patched domain containing 1)
- RBM22 (RNA binding motif protein 22)
- RESF1 (retroelement silencing factor 1)
- SPPL2A (signal peptide peptidase like 2A)
- SSR3 (signal sequence receptor subunit 3)
- STX4 (syntaxin 4)
- SVIP (small VCP interacting protein)
- TMEM105 (TMEM105 long non-coding RNA)
- TRMT9B (tRNA methyltransferase 9B (putative))
- TXNDC16 (thioredoxin domain containing 16)
- ULBP3 (UL16 binding protein 3)
- UPK3BL1 (uroplakin 3B like 1)
- YME1L1 (YME1 like 1 ATPase)
- ZBTB8B (zinc finger and BTB domain containing 8B)
- ZKSCAN3 (zinc finger with KRAB and SCAN domains 3)
- ZMYM1 (zinc finger MYM-type containing 1)
- ZNF451 (zinc finger protein 451)
- ZNF490 (zinc finger protein 490)
- ZNF581 (zinc finger protein 581)

Weak evidence from HITS-CLIP, PMID 24906430 (1):
- VAV3 (vav guanine nucleotide exchange factor 3)

Weak evidence from PAR-CLIP, PMID 23592263 (7):
ANKRD53, CASKIN1, CPLX1, DHX40, MELTF, TRPV2, VPS51

Weak evidence from PAR-CLIP, PMID 26701625 (1):
MAP2K7

Weak evidence from PAR-CLIP, PMID 27292025 (1):
YIF1B

microRNA: hsa-miR-6499-5p
